Axon regeneration mechanisms
Axon regeneration mechanisms: insights from C. elegans. Lizhen Chen, et al. Trends Cell Biol. ;21(10):577-584. PMC3183269, F2

Axon injury triggers elevation of axonal Ca2+ by several mechanisms. Ca2+ elevation leads to activation of adenylyl cyclase and elevated cAMP levels, leading to PKA activation. PKC may be also activated by the injury-induced Ca2+ transient. Injury signals, possibly Ca2+ or MT depolymerization, result in activation of DLK-1 and the entire DLK-1/MKK-4/PMK-3 cascade. The MLK-1/MEK-1/KGB-1 pathway is activated in parallel by unknown signals. The DLK-1 pathway stabilizes CEBP-1 mRNA in axons, and is likely to have other targets.

Possible Caenorhabditis elegans genes, matched automatically to the figure's text: egl-19, rpm-1, dlk-1, mlk-1, mek-1, mkk-4, pmk-3, kin-2, kgb-1, mak-2, crh-1, cebp-1
